Reactions and enzymes of one metabolic pathway
- enterobactin C-glucosyltransferase (EC 2.4.1.369): UDP-alpha-D-glucose + enterobactin = UDP + monoglucosyl-enterobactin
   note: natural substrates
   ids: MetaCyc RXN-20004; BRENDA BR52832
- enterobactin C-glucosyltransferase (EC 2.4.1.369): UDP-alpha-D-glucose + monoglucosyl-enterobactin = UDP + diglucosyl-enterobactin
   note: natural substrates
   ids: MetaCyc RXN-20005; BRENDA BR52833
- enterobactin C-glucosyltransferase (EC 2.4.1.369): UDP-alpha-D-glucose + diglucosyl-enterobactin = UDP + triglucosyl-enterobactin
   note: natural substrates
   ids: MetaCyc RXN-20006; BRENDA BR52834
Gene names in square brackets are Swiss-Prot proteins with that EC number.

Pathway: salmochelin biosynthesis (MetaCyc pathway; reactions matched in BKMS-react)